kallikrein related peptidase 6
Class: enzyme
Family: S1: Chymotrypsin
Genes: human KLK6; mouse Klk6; rat Klk6

Ligands:
DKFZ‐251 (inhibitor, inhibition, selective; pIC50 6.9; human; PMID 30212625)
compound 32 [PMID: 31675166] (inhibitor, inhibition, selective; pIC50 8.6; human; PMID 31675166)
compound 5 {PMID: 24900446] (inhibitor, inhibition; pIC50 5.8; human; PMID 24900446)